# 1-Palmitoyl-2-(5-hydroxy-8-oxo-6-octenedioyl)-sn-glycero-3-phosphocholine
KEGG compound C13898

## Properties
Formula: C32H60NO11P
Exact mass: 665.3904
Mol weight: 665.7927

## Classification
Lipids > GP  Glycerophospholipids > GP20 Oxidized glycerophospholipids > GP2001 Oxidized glycerophosphocholines

## Cross-references
PubChem: 854143
ChEBI: 34119
3DMET: B05678
NIKKAJI: J1.820.516E
